Organisms with evidence: Aerococcus viridans
Source: MetaCyc

Steps:
1. an oleoyl-[acp] + a malonyl-[acp] + H+ => an (11Z)-3-oxo-icos-11-enoyl-[acp] + a soluble [acyl-carrier protein] + CO2 (EC 2.3.1.179, 2.3.1.41)
   enzyme: (11Z)-3-oxo-icos-11-enoyl-[acp] synthase [Aerococcus viridans], encoded by fabF (D4YGY4)
2. an (11Z)-3-oxo-icos-11-enoyl-[acp] + NADPH + H+ => a (3R,11Z)-3-hydroxy-icos-11-enoyl-[acp] + NADP+ (EC 1.1.1.100)
   enzyme: (11Z)-3-oxo-icos-11-enoyl-[acp] reductase [Aerococcus viridans], encoded by fabG (D4YGY5)
3. a (3R,11Z)-3-hydroxy-icos-11-enoyl-[acp] => a (2E,11Z)-icosa-2,11-dienoyl-[acp] + H2O (EC 4.2.1.59)
   enzyme: (3R,11Z)-3-hydroxy-icos-11-enoyl-[acp] dehydratase [Aerococcus viridans], encoded by fabQ (D4YGY2)
4. a (2E,11Z)-icosa-2,11-dienoyl-[acp] + NADH + H+ => a gondoyl-[acp] + NAD+ (EC 1.3.1.9)
   enzyme: (2E,11Z)-icosa-2,11-dienoyl-[acp] reductase [Aerococcus viridans], encoded by fabK (D4YGY7)

Genes (4): fabF, fabG, fabQ, fabK

Pathway name: gondoate biosynthesis (anaerobic)

Identifier: PWY-7663
Synonyms: cis-11-icosenoate biosynthesis; (11Z)-icos-11-enoate biosynthesis; (11Z)-icosenoate biosynthesis; gondoic acid biosynthesis,11-eicosenoic acid biosynthesis
Pathway class: Unsaturated Fatty Acid Biosynthesis
Linked pathways: an oleoyl-[acp] -> oleate biosynthesis IV (anaerobic)
Expected taxonomic range: Bacteria
Key reactions: RXN-16614
